Guaiacol
Mus musculus, Comparative Toxicogenomics Database, MeSH D006139

Interactions in context:
- Guaiacol inhibits the reaction [Lipopolysaccharides results in increased expression of PTGS2 mRNA] (PMID 17465205)
- SULT1C1 protein results in increased sulfation of Guaiacol (PMID 9560327)
